Pathway figure: Innate IgA-inducing signaling pathways
Paper: Innate signals in mucosal immunoglobulin class switching. Irene Puga, et al. J Allergy Clin Immunol. ;126(5):889-897. PMC3047474, F2
Candidate Homo sapiens genes, from OCR of the figure and alias matching: LAP, MYD88, IRAK1, IRAK4, TRAF6, TRAF2, RUNX3, AICDA

Caption: Innate IgA-inducing signaling pathways. Mucosal DCs induce IgA CSR and production by releasing BAFF, APRIL, and TGF-β on sensing microbial TLR ligands. Active TGF-κ originates from cleavage of a latency-associated peptide (LAP) by TLR-induced matrix metalloproteases. Engagement of TACI on B cells by BAFF and APRIL triggers association of the adaptor MyD88 to a TACI highly conserved domain that activates NF-κB through a pathway involving IL-1 receptor–associated kinase (IRAK) 1, IRAK-4, TGF-β activated kinase-1 (TAK1), and IκB kinase (IKK)-mediated degradation of the inhibitor of NF-kB (IkB). Additional NF-κB activation involves binding of TNF receptor–associated factor (TRAF) 2 to a TRAF-binding site (TBS) in the cytoplasmic domain of TACI. NF-κB initiates CSR by binding to κB motifs on the AID gene promoter. Engagement of TLRs by microbial ligands enhances IgA CSR and production through a Toll–IL-1 receptor domain (TIR)–dependent pathway that shares MyD88 with the TIR-independent pathway emanating from TACI. Further CSR-inducing signals are provided by TGF-β, which forms a heteromeric TGF receptor (TGF-βR) complex on B cells. TGF-β activates TGF-βR kinases that induce phosphorylation of receptor-regulated SMAD (R-SMAD) proteins. After forming homo-oligomeric and hetero-oligomeric complexes with a common-partner SMAD (Co-SMAD) protein, R-SMAD proteins translocate to the nucleus, where they bind to SMAD-binding elements (SBEs) on the Cαgene promoter. These Smad complexes further associate with constitutive and TGF-βR–induced cofactors, including Runt-related transcription factor 3 (RUNX3), which binds to RUNX-binding elements (RBEs); cyclic adenosine monophosphate response element–binding protein (CREB), which binds to a cyclic adenosine monophosphate response element (CRE); and Ets-like factor-1 (ELF-1), which binds to an Ets-binding site, to enhance CSR from Cμ to Cα.
